CYP3A7: innate immunity interactions
Curated in InnateDB. Organism: Homo sapiens.

NFAT5 transcriptionally up-regulates CYP3A7 (transcriptional regulation; CYP3A7 DNA). chromatin immunoprecipitation assay, epithelial cell, colorectal adenocarcinoma cell line, PMID 17600221
NFAT5 transcriptionally up-regulates CYP3A7 (transcriptional regulation; CYP3A7 DNA). electrophoretic mobility supershift assay, epithelial cell, colorectal adenocarcinoma cell line, PMID 17600221